Organism: Staphylococcus aureus (strain USA300 / TCH1516)

Sub-pathway: (S)-tetrahydrodipicolinate from L-aspartate
Step 3 of 4: 4-hydroxy-tetrahydrodipicolinate synthase, gene dapA (USA300HOU_1330), UniProt A8Z3X3, EC 4.3.3.7
  L-aspartate 4-semialdehyde + pyruvate = (2S,4S)-4-hydroxy-2,3,4,5-tetrahydrodipicolinate + H2O + H(+) [RHEA:34171]
  Location: Cytoplasm
  Function: Catalyzes the condensation of (S)-aspartate-beta-semialdehyde [(S)-ASA] and pyruvate to 4-hydroxy-tetrahydrodipicolinate (HTPA).
  Evidence for the pathway: by sequence model
Step 4 of 4: 4-hydroxy-tetrahydrodipicolinate reductase, gene dapB (USA300HOU_1331), UniProt A8Z3X4, EC 1.17.1.8
  (S)-2,3,4,5-tetrahydrodipicolinate + NAD(+) + H2O = (2S,4S)-4-hydroxy-2,3,4,5-tetrahydrodipicolinate + NADH + H(+) [RHEA:35323]
  (S)-2,3,4,5-tetrahydrodipicolinate + NADP(+) + H2O = (2S,4S)-4-hydroxy-2,3,4,5-tetrahydrodipicolinate + NADPH + H(+) [RHEA:35331]
  Location: Cytoplasm
  Function: Catalyzes the conversion of 4-hydroxy-tetrahydrodipicolinate (HTPA) to tetrahydrodipicolinate.
  Evidence for the pathway: by sequence model

Sub-pathway: LL-2,6-diaminopimelate from (S)-tetrahydrodipicolinate (acetylase route)
Step 1 of 3: 2,3,4,5-tetrahydropyridine-2,6-dicarboxylate N-acetyltransferase, gene dapH (USA300HOU_1332), UniProt A8Z3X5, EC 2.3.1.89
  (S)-2,3,4,5-tetrahydrodipicolinate + acetyl-CoA + H2O = L-2-acetamido-6-oxoheptanedioate + CoA [RHEA:13085]
  Evidence for the pathway: by sequence model

Pathway: L-lysine biosynthesis via DAP pathway (amino-acid biosynthesis) in Staphylococcus aureus (strain USA300 / TCH1516).
